Pericyte dysfunction
Key event 1947, AOP-Wiki

Level of organisation: Cellular

Part of:
- SARS-CoV-2 spike protein binding to ACE2 receptors expressed on pericytes leads to endothelial cell dysfunction, microvascular injury and myocardial infarction. (AOP 426, as key event)